Relations of Homo sapiens PPIAP3 in Comparative Toxicogenomics Database, through Pathway Commons

PPIAP3 is affected by 4,4'-sulfonyldiphenol [PMID 33476716].